arl3l1 (ZFIN:ZDB-GENE-040426-1649)
GO-CAM causal activity model. Organism: Danio rerio.

Annotated activities:
- arl3l1 acts causally upstream of or within regulation of axon extension involved in axon guidance [PMID 23749482]